One subsystem of OptFlux repository model iCY1106, a genome-scale metabolic model of an organism that the file does not name: 1 reaction and 1 gene.

- adenosine 5'-diphosphate + pyridoxal 5'-phosphate => adenosine 5'-triphosphate + pyridoxal in the cytoplasm. pyridoxal phosphatase (EC 3.1.3.74), encoded by MA-073-581.

Subsystem: Metabolism of Cofactors and Vitamins:Vitamin B12 metabolism